Organism: Listeria monocytogenes serovar 1/2a (strain ATCC BAA-679 / EGD-e)

Member: Thymidylate synthase, gene thyA (lmo1874), UniProt Q8Y626, EC 2.1.1.45
  dUMP + (6R)-5,10-methylene-5,6,7,8-tetrahydrofolate = 7,8-dihydrofolate + dTMP [RHEA:12104]
  Location: Cytoplasm
  Evidence for the pathway: by sequence model

Pathway: dTTP biosynthesis (pyrimidine metabolism) in Listeria monocytogenes serovar 1/2a (strain ATCC BAA-679 / EGD-e).
